MNXR171177: reaction in the MetaNetX namespace

Reaction: adenosine(4220) in 28S rRNA (MNXM1091213) + S-adenosyl-L-methionine (MNXM1363767) = N(6)-methyladenosine(4220) in 28S rRNA (MNXM1091214) + S-adenosyl-L-homocysteine (MNXM1102167)
Not balanced or not checked.
Compounds:
- adenosine(4220) in 28S rRNA (MNXM1091213; rheaG:16142)
- S-adenosyl-L-methionine (MNXM1363767; chebi:59789), C15H23N6O5S, charge 1, SMILES C[S+](CC[C@H]([NH3+])C(=O)[O-])C[C@H]1O[C@@H](N2C=NC3=C2N=CN=C3N)[C@H](O)[C@@H]1O
- N(6)-methyladenosine(4220) in 28S rRNA (MNXM1091214; rheaG:16143)
- S-adenosyl-L-homocysteine (MNXM1102167; chebi:57856), C14H20N6O5S, charge 0, SMILES NC1=NC=NC2=C1N=CN2[C@@H]1O[C@H](CSCC[C@H]([NH3+])C(=O)[O-])[C@@H](O)[C@H]1O

The same reaction in each source database:
- Rhea 58724: adenosine(4220) in 28S rRNA + S-adenosyl-L-methionine = N(6)-methyladenosine(4220) in 28S rRNA + S-adenosyl-L-homocysteine + H(+)
